HTR3C
Organism: Homo sapiens
Identifier: Q8WXA8
Protein name: 5-hydroxytryptamine receptor 3C

Regulation collected from pathway and interaction resources:
1. Signalling regulators without a cited paper, each acts on HTR3C: DDC [CellChatDB, CellPhoneDB]
2. Binding partners, no direction known: HTR3A [IntAct, Lit-BM-17; PMID 17392525]

Intercellular roles and location: cell surface, extracellular, ion channel, plasma membrane, receptor, transmembrane, transporter